Organism: Sinorhizobium fredii (strain NBRC 101917 / NGR234)

Sub-pathway: (S)-malate from isocitrate
Step 2 of 2: Malate synthase G, gene glcB (NGR_c34110), UniProt C3MBD2, EC 2.3.3.9
  glyoxylate + acetyl-CoA + H2O = (S)-malate + CoA + H(+) [RHEA:18181]
  Cofactors: Mg(2+)
  Location: Cytoplasm
  Evidence for the pathway: by sequence model

Pathway: glyoxylate cycle (carbohydrate metabolism) in Sinorhizobium fredii (strain NBRC 101917 / NGR234).
